2,4-dibromo-17-ethynyl(6,7)estradiol
Rattus norvegicus, Comparative Toxicogenomics Database, MeSH C063266

2,4-dibromo-17-ethynyl(6,7)estradiol results in increased expression of protein:
- Prl (PMID 7306549)
